Ortholog: ceruloplasmin
KEGG ortholog K13624
Symbol: CP
EC: 1.16.3.1

## Reactions catalysed
Oxygen + 4 Fe2+ + 4 H+ <=> 4 Fe3+ + 2 H2O (R00078)

## Pathways
Porphyrin metabolism (map00860)
Ferroptosis (map04216)

## Diseases
Aceruloplasminemia (H02206)

## Functional classification
KEGG Orthology (KO) > Brite Hierarchies > Protein families: signaling and cellular processes > Exosome
Enzymes > 1. Oxidoreductases > 1.16  Oxidizing metal ions > 1.16.3  With oxygen as acceptor > 1.16.3.1  ferroxidase
Exosome > Exosomal proteins > Exosomal proteins of cortical neuronal cells

## Genes in model organisms
Homo sapiens (human): CP
Mus musculus (house mouse): Cp
Rattus norvegicus (rat): Cp
Danio rerio (zebrafish): cp

## Cross-references
GO: 0004322
TC: 8.A.105.1.2

## References
Hellman NE and Gitlin JD. Ceruloplasmin metabolism and function. Annu Rev Nutr 22:439-58 (2002) PMID:12055353
Yang F et al. Characterization, mapping, and expression of the human ceruloplasmin gene. Proc Natl Acad Sci U S A 83:3257-61 (1986) PMID:3486416
